A KEGG ortholog group

Reactions catalysed:
  Tetrahydrofolate + NAD+ <=> Dihydrofolate + NADH + H+ (R00936)
  Tetrahydrofolate + 2 NAD+ <=> Folate + 2 NADH + 2 H+ (R00937)
  Tetrahydrofolate + NADP+ <=> Dihydrofolate + NADPH + H+ (R00939)
  Tetrahydrofolate + 2 NADP+ <=> Folate + 2 NADPH + 2 H+ (R00940)
  Dihydrofolate + NAD+ <=> Folate + NADH + H+ (R02235)
  Dihydrofolate + NADP+ <=> Folate + NADPH + H+ (R02236)

Pathways:
  One carbon pool by folate (map00670)
  Folate biosynthesis (map00790)
  Metabolic pathways (map01100)

Functional classification:
  KEGG Orthology (KO) > Brite Hierarchies > Protein families: signaling and cellular processes > Antimicrobial resistance genes
  Enzymes > 1. Oxidoreductases > 1.5  Acting on the CH-NH group of donors > 1.5.1  With NAD+ or NADP+ as acceptor > 1.5.1.3  dihydrofolate reductase
  Antimicrobial resistance genes > Gene variants > Trimethoprim resistance genes > Dihydrofolate reductases

Name of this ortholog: dihydrofolate reductase (trimethoprim resistance protein)
KEGG ortholog K18591
Symbol: dfrD, dhfr
EC: 1.5.1.3

Cross-references:
  COG: COG0262
  GO: 0004146

References:
  Kadlec K and Schwarz S. Identification of a novel trimethoprim resistance gene, dfrK, in a methicillin-resistant Staphylococcus aureus ST398 strain and its physical linkage to the tetracycline resistance gene tet(L). Antimicrob Agents Chemother 53:776-8 (2009) doi:10.1128/AAC.01128-08
  Roberts MC et al. Erratum: Acquired antibiotic resistance genes: an overview. Front Microbiol 3:384 (2012) doi:10.3389/fmicb.2012.00384
  Skold O. Resistance to trimethoprim and sulfonamides. Vet Res 32:261-73 (2001) doi:10.1051/vetres:2001123
